# LexA regulon

Organism: Bifidobacterium bifidum NCIMB 41171
Source: RegPrecise 3
Regulator type: Transcription factor
Regulation mode: repressor
Size: 10 genes in 7 operons
Method: comparative genomics reconstruction; positions are relative to the first gene's start codon

Regulated operons:
- uvrA-uvrC. Site: TCGAACTGATGTTCGA at -90 (score 5.6). Genes: uvrA (BbifN4_010100004854): Excinuclease ABC subunit A; uvrC (BbifN4_010100004849): Excinuclease ABC subunit C.
- lexA. Sites: TAGAACAACTGTACTC at -105 (score 4.5); TCGAACGAATGTTTGT at -51 (score 4.9). Genes: lexA (BbifN4_010100002264): SOS-response repressor and protease LexA (EC 3.4.21.88).
- ruvA-ruvB. Site: TCGAACAGATGTTCTG at -169 (score 5.4). Genes: ruvA (BbifN4_010100004709): Holliday junction DNA helicase RuvA; ruvB (BbifN4_010100004704): Holliday junction DNA helicase RuvB.
- lhr. Site: TCGAATATATGTACGA at -8 (score 5.1). Genes: lhr (BbifN4_010100006079): Probable ATP-dependent helicase lhr (EC 3.6.1.-).
- recA-recX. Site: TCGAACAGGTGTTCGC at -246 (score 5.5). Genes: recA (BbifN4_010100006154): Recombinase A; recX (BbifN4_010100006149): Regulatory protein RecX.
- dinP1. Site: TCGAACATATGTCTCA at -61 (score 4.6). Genes: dinP1 (BbifN4_010100006359): DNA polymerase IV (EC 2.7.7.7).
- rarA. Site: TCGAACCTATGTTCGA at -38 (score 5.6). Genes: rarA (BbifN4_010100002924): Recombination factor protein RarA.

Biological process: SOS response
Effector: DNA damage
Regulator family: LexA
Regulator locus tag: BbifN4_010100002264
Regulog: LexA - Bifidobacteriaceae
